Caption: Schematic diagram of the possible regulation network of miR-21-induced glioma cell migration and invasion. miR-21 was upregulated by HIF-1 under hypoxia and miR-21, in turn, activating the Sox2 and β-catenin signaling pathway, which resulted in the high migration and invasion potential of glioma cells. HIF, hypoxia-inducible factor; HRE, hormone response element; miR, microRNA; Sox2, SRY-box 2.
Paper: MicroRNA-21 promotes migration and invasion of glioma cells via activation of Sox2 and β-catenin signaling. Guoxuan Luo, et al. Mol Med Rep. 2017 Jan;15(1):187-193. PMC5355688, F5
Pathway figure: Schematic diagram of the possible regulation network of miR-21-induced glioma cell migration and invasion
